Flumipropyn
KEGG compound C10993
Also called: S-23121

Properties
* Formula: C18H15ClFNO3
* Exact mass: 347.0724
* Mol weight: 347.768

Cross-references
* CAS: 84478-52-4
* PubChem: 13176
* ChEBI: 5105
* NIKKAJI: J434.982B J434.983K
